4-chromone
Homo sapiens, Comparative Toxicogenomics Database, MeSH C068515

4-chromone analog results in increased expression of protein modified form:
- CASP3, CASP8, CASP9, H2AX, PARP1 (PMID 30256521)

Interactions in context:
- benzyloxycarbonyl-valyl-alanyl-aspartyl-fluoromethane inhibits the reaction [4-chromone analog results in increased expression of CASP3 protein modified form] (PMID 30256521)
- benzyloxycarbonyl-valyl-alanyl-aspartyl-fluoromethane inhibits the reaction [4-chromone analog results in increased expression of CASP8 protein modified form] (PMID 30256521)
- benzyloxycarbonyl-valyl-alanyl-aspartyl-fluoromethane inhibits the reaction [4-chromone analog results in increased expression of CASP9 protein modified form] (PMID 30256521)
- Acetylcysteine inhibits the reaction [4-chromone analog results in increased expression of PARP1 protein modified form] (PMID 30256521)
- benzyloxycarbonyl-valyl-alanyl-aspartyl-fluoromethane inhibits the reaction [4-chromone analog results in increased expression of PARP1 protein modified form] (PMID 30256521)

Effects on cell and tissue processes:
- 4-chromone analog results in increased DNA modification, in Gingiva, Cell Line, Tumor (PMID 30256521)
- [4-chromone analog results in increased DNA modification] which results in increased abundance of 8-Hydroxy-2'-Deoxyguanosine, in Gingiva, Cell Line, Tumor (PMID 30256521)
- 4-chromone analog results in increased positive regulation of apoptotic process, in Gingiva, Cell Line, Tumor (PMID 30256521)
- 4-chromone analog results in increased positive regulation of cell death, in Tongue, Cell Line, Tumor (PMID 30256521)
- 4-chromone analog results in decreased positive regulation of mitochondrial membrane potential, in Gingiva, Cell Line, Tumor (PMID 30256521)
- 4-chromone analog results in increased positive regulation of reactive oxygen species biosynthetic process, in Gingiva, Cell Line, Tumor (PMID 30256521)
- 4-chromone analog results in increased positive regulation of superoxide anion generation, in Gingiva, Cell Line, Tumor (PMID 30256521)
- MitoTEMPO inhibits the reaction [4-chromone analog results in increased positive regulation of superoxide anion generation], in Gingiva, Cell Line, Tumor (PMID 30256521)
- 4-chromone analog results in increased signal transduction in response to DNA damage, in Gingiva, Cell Line, Tumor (PMID 30256521)
- [4-chromone analog results in increased signal transduction in response to DNA damage] which results in increased expression of H2AX protein modified form, in Gingiva, Cell Line, Tumor (PMID 30256521)
